MNXR174218: ATP:phospho-alpha-glucan, water phosphotransferase

Reaction: 2 H(+) + AMP + O-phospho-phospho-alpha-glucans + phosphate = ATP + Phospho-alpha-glucans + H2O
Mass and charge balanced.
Compounds:
- H(+) (MNXM1; mnx:PROTON), H, charge 1, SMILES [H+]
- AMP (MNXM728294; chebi:456215), C10H12N5O7P, charge -2, SMILES NC1=NC=NC2=C1N=CN2[C@@H]1O[C@H](COP(=O)([O-])[O-])[C@@H](O)[C@H]1O
- O-phospho-phospho-alpha-glucans (MNXM732232; seedM:cpd27701), C24H38O27P2*2, charge -4, SMILES [*]O[C@H]1O[C@H](CO)[C@@H](O[C@H]2O[C@H](COP(=O)([O-])[O-])[C@@H](O[C@H]3O[C@H](CO)[C@@H](O[C@H]4O[C@H](CO)[C@@H](O[*])[C@H](O)[C@H]4O)[C@H](O)[C@H]3O)[C@H](OP(=O)([O-])[O-])[C@H]2O)[C@H](O)[C@H]1O
- phosphate (MNXM9; chebi:43474), HO4P, charge -2, SMILES [H]OP(=O)([O-])[O-]
- ATP (MNXM3; chebi:30616), C10H12N5O13P3, charge -4, SMILES NC1=NC=NC2=C1N=CN2[C@@H]1O[C@H](COP(=O)([O-])OP(=O)([O-])OP(=O)([O-])[O-])[C@@H](O)[C@H]1O
- Phospho-alpha-glucans (MNXM732338; seedM:cpd27862), C24H39O24P*2, charge -2, SMILES [*]O[C@H]1O[C@H](CO)[C@@H](O[C@H]2O[C@H](COP(=O)([O-])[O-])[C@@H](O[C@H]3O[C@H](CO)[C@@H](O[C@H]4O[C@H](CO)[C@@H](O[*])[C@H](O)[C@H]4O)[C@H](O)[C@H]3O)[C@H](O)[C@H]2O)[C@H](O)[C@H]1O
- H2O (WATER; mnx:WATER), H2O, charge 0, SMILES [H]O[H]
EC numbers: 2.7.9.5 (phosphoglucan, water dikinase)

The same reaction in each source database:
- ModelSEED rxn17728 (ATP:phospho-alpha-glucan, water phosphotransferase; 2.7.9.5-RXN.c; OK1; PWD; phosphoglucan, water dikinase): H2O + ATP + Phospho-alpha-glucans = Phosphate + AMP + 3 H+ + O-phospho-phospho-alpha-glucans
- ModelSEED rxn17729 (ATP:phospho-alpha-glucan, water phosphotransferase; 2.7.9.5-RXN.d; OK1; PWD; phosphoglucan, water dikinase): H2O + ATP + Phospho-alpha-glucans = Phosphate + AMP + 3 H+ + O-phospho-phospho-alpha-glucans
